Olfactory receptors-F11
Signalling relations curated in SPIKE. Organism: Homo sapiens.
Mass Import

Family with members: OR11H4, OR11H6, OR11G2, OR11H1, OR11H12, OR11A1